Nfam1: innate immunity interactions
Curated in InnateDB. Organism: Mus musculus.

- Syk physically interacts with Nfam1 (physical interaction). affinity chromatography technology, monocyte, spleen, PMID 15143214
- Zap70 physically interacts with Nfam1 (physical interaction). affinity chromatography technology, monocyte, spleen, PMID 15143214